(3,4-dichlorophenyl)methyl carbamimidothioate hydrochloride (cpd30678) in ModelSEED biochemistry

formula C8H9Cl3N2S, charge 0, mass 270.0

Synonyms: (3,4-dichlorophenyl)methyl carbamimidothioate;hydrochloride; mreb perturbing compound a22

Formed in:
- (3,4-dichlorophenyl)methyl carbamimidothioate hydrochloride [inside] <=> (3,4-dichlorophenyl)methyl carbamimidothioate hydrochloride [outside] (rxn39114)